SPANXN4 (Homo sapiens): relations recorded in Comparative Toxicogenomics Database

SPANXN4 is affected by benzo[a]pyrene [PMID 27901495]; valproic acid [PMID 29154799].